Functional relationships between selected top metabolite findings
Neurochemical metabolomics reveals disruption to sphingolipid metabolism following chronic haloperidol administration. Joseph L. McClay, et al. J Neuroimmune Pharmacol. ;10(3):425-434. PMC4546545, F3

Functional relationships between selected top metabolite findings. Compounds measured in our study are color-coded to illustrate their significance levels in the haloperidol (haldol) versus control analysis. Effect directions in the haloperidol-treated animals are illustrated by arrows to the right of measured compounds. Ceramide synthesis takes place in the endoplasmic reticulum, while synthesis of sphingomyelin occurs in the golgi body (see Small molecular Pathway Database SMPDB00034 sphingolipid metabolism ()). Sphingomyelin is the major component of the insulating myelin sheath that surrounds axons. Demyelination has been previously associated with elevated N-acetyl-aspartyl-glutamate (NAAG) levels, also observed in our study.
